# Asperfuranone polyketide synthase afoG (gene AFOG, UniProt Q5BEJ4, HMDBP13606); also called Asperfuranone biosynthesis protein B

Organism: Aspergillus nidulans FGSC A4
EC: 2.3.1.-
Specific function: Polyketide synthase; part of the gene cluster that mediates the biosynthesis of asperfuranone, a probable antitumor agent (PubMed:19199437). The polyketide synthase afoG is responsible for producing the 3,5-dimethyloctadienone moiety from acetyl-CoA, three malonyl-CoA, and two S-adenosyl methionines (SAM) (PubMed:19199437). The 3,5-dimethyloctadienone moiety is then loaded onto the SAT domain of afoE and extended with four malonyl-CoA and one SAM, which leads to the formation of 2,4-dihydroxy-6-(5,7-dimethyl-2-oxo-trans-3-trans-5-nonadienyl)-3-methylbenzaldehyde (compound 2) after reductive release and aldol condensation (PubMed:19199437). AfoD is the next enzyme in the biosynthesis sequence and hydroxylates the side chain at the benzylic position of compound 2 (PubMed:19199437). After benzylic hydroxylation, a furan ring is formed after five-member ring hemiacetal formation and water elimination (PubMed:19199437). AfoF and afoC are proposed to oxidize the R-diketone proton and to reduce the unconjugated carbonyl group, respectively, to generate asperfuranone (PubMed:19199437). Since no intermediates could be isolated from afoF and afoC deletants, the sequence of these two enzymes is not fully understood (PubMed:19199437). Moreover, since afoC deletant still produces a small amount of asperfuranone, other endogenous oxidoreductases might catalyze the same reaction with much less efficiency (PubMed:19199437).
Domains: Acyl_transf_1 (PF00698), ketoacyl-synt (PF00109), Ketoacyl-synt_C (PF02801), KR (PF08659), Methyltransf_12 (PF08242), PP-binding (PF00550), PS-DH (PF14765), KAsynt_C_assoc (PF16197)

## Associated metabolites
Hemiacetal

## Gene Ontology
Biological process: asperfuranone biosynthetic process; secondary metabolic process; methylation
Molecular function: methyltransferase activity; transferase activity, transferring acyl groups; oxidoreductase activity; phosphopantetheine binding

## References
PMID 16372000, PMID 19146970, PMID 19199437, PMID 20148857